Ortholog: chromodomain helicase DNA binding protein 8
KEGG ortholog K04494
Symbol: CHD8, HELSNF1
EC: 5.6.2.-

[Pathways]
  Wnt signaling pathway (map04310)

[Diseases]
  Autism (H02111)

[Functional classification]
  KEGG Orthology (KO) > Brite Hierarchies > Protein families: genetic information processing > Chromosome and associated proteins
  Chromosome and associated proteins > Eukaryotic type > Chromatin remodeling factors > Other chromatin remodeling factors

[Genes in model organisms]
  Homo sapiens (human): CHD8
  Mus musculus (house mouse): Chd8
  Rattus norvegicus (rat): Chd8
  Danio rerio (zebrafish): chd8

[References]
  Yuan CC et al. CHD8 associates with human Staf and contributes to efficient U6 RNA polymerase III transcription. Mol Cell Biol 27:8729-38 (2007) doi:10.1128/MCB.00846-07
  Thompson BA et al. CHD8 is an ATP-dependent chromatin remodeling factor that regulates beta-catenin target genes. Mol Cell Biol 28:3894-904 (2008) doi:10.1128/MCB.00322-08
